Organism: Homo sapiens

Regulation collected from pathway and interaction resources:
- FOXP3 (Forkhead box protein P3) regulates transcription of [this gene product] [HTRIdb; PMID 20554955]

Intercellular roles and location: cell surface, intracellular, transmembrane, transporter

Target: MFSD14A
Identifier: Q96MC6
Protein name: Solute carrier family 71 member 1